# (R)-2-phospho-3-sulfolactate phosphohydrolase
KEGG reaction R05789

## Equation
(2R)-O-Phospho-3-sulfolactate + H2O <=> (2R)-3-Sulfolactate + Orthophosphate

## Compounds
H2O (C00001, H2O)
Orthophosphate (C00009, H3PO4)
(2R)-O-Phospho-3-sulfolactate (C11536, C3H7O9PS)
(2R)-3-Sulfolactate (C11537, C3H6O6S)

## Substrate-product pairs
(2R)-O-Phospho-3-sulfolactate / (2R)-3-Sulfolactate (RC00428)

## Pathways
Methane metabolism (map00680)
Metabolic pathways (map01100)
Microbial metabolism in diverse environments (map01120)
Biosynthesis of cofactors (map01240)

## Modules
Coenzyme M biosynthesis (M00358)

## Enzymes
2-phosphosulfolactate phosphatase (EC 3.1.3.71)

## Orthologs
2-phosphosulfolactate phosphatase (comB, K05979)

## Cross-references
RHEA: 23419
